zinc chloride
Homo sapiens, Comparative Toxicogenomics Database, MeSH C016837

Zinc chloride results in increased expression of mRNA:
- CALD1, CCDC102B, CD9, CFTR, CPS1, DENND2B, DHRS2, FOXD1, GRIK2, HMOX1, HSPA1A, HSPA6, ITGB6, MT1E, MT1F, MT1G, MT1H, MT1HL1, MT1L, MT1M, MT1X, MT2A, NOX4, PGF, PIK3R4, SBNO1, SLC48A1, TFPI2, USE1 (PMID 16870260)
- ARG2, ATP7B, CEACAM6, CP, GPX2, H2AX, IREB2, MT3, PCBD1, PMP22, SLC30A1, SLC31A2, SLC9A1, TF, TUBA1B, UBE2E2, UNC5B (PMID 18947441)
- C3, CCL11, CCL20, CCL26, CRP, CXCL1, CXCL11, CXCL14, CXCL5, CXCL8, IL1RN, TNF (PMID 19428942)
- BCL2A1, CSF2, HSP90AA2P, JUN, LEP, LTA, SELPLG (PMID 21540303)
- CCN1, CCN2, MT1A, SLC30A2 (PMID 35027733)
- GADD45A, GCLC (PMID 33645215)
- IL1B, IL6 (PMID 27427241)
- BAG3 (PMID 12706811)
- CAT (PMID 9330853)
- HIF1A (PMID 11739637)
- MAFG (PMID 11162468)
- SLC30A7 (PMID 20392624)
- SLC39A2 (PMID 18385089)

Zinc chloride results in decreased expression of mRNA:
- AFP, ATF4, ATP6V1B2, ATP7B, CDH17, COX17, FABP1, HEPH, MIF, MTF1, MTF2, PAIP1, RPL11, SLC1A5, SLC31A2, SPINK1 (PMID 18947441)
- CCL15, CCL17, CCL19, CCL24, CCR6, CCR8, CXCL13, CXCL6, IFNA2, IL10RB, IL36RN, IL37, LTA, LTB4R, SPP1, XCR1 (PMID 19428942)
- ADAM2, CDR1, F2RL2, MTA2, NDUFAF5, NF2, PEG3, SCARA3, SPICE1, TRA2A (PMID 16870260)
- CDKN1B, CDKN2B, FASN, FOXA2, IKBKB, MMP7 (PMID 21540303)
- SLC30A5 (PMID 17234632)
- SLC30A7 (PMID 20392624)
- SLC39A4 (PMID 20471814)

Zinc chloride results in increased activity of protein:
- CAT, SP1 (PMID 9330853)
- NFKB1 (PMID 21842098)

Zinc chloride results in increased secretion of protein:
- CXCL8 (PMID 19428942)
- IL6 (PMID 21842098)

Zinc chloride results in increased phosphorylation of protein:
- EGFR (PMID 21540303)
- RELA (PMID 27427241)

Zinc chloride affects the localization of protein:
- ARRB2 (PMID 16959833)

Zinc chloride affects the splicing of mRNA:
- HIF1A (PMID 11739637)

Zinc chloride results in increased expression of mRNA alternative form:
- HIF1A (PMID 11739637)

Zinc chloride results in increased expression of protein alternative form:
- HIF1A (PMID 11739637)

Zinc chloride results in increased expression of protein:
- HMOX1 (PMID 27427241)

Zinc chloride results in decreased activity of protein:
- KIF5A (PMID 28122263)

Zinc chloride results in decreased phosphorylation of protein:
- LATS1 (PMID 35027733)

Zinc chloride binds to protein:
- UTRN (PMID 17009962)

Interactions in context:
- zinc chloride inhibits the reaction [cobaltous chloride results in increased expression of ABCB1 mRNA] (PMID 19714248)
- zinc chloride inhibits the reaction [cobaltous chloride results in increased expression of ABCB6 mRNA] (PMID 22202117)
- [Citric Acid co-treated with zinc chloride] results in decreased activity of ACO2 protein (PMID 16624386)
- zinc chloride inhibits the reaction [cobaltous chloride results in increased expression of ADM mRNA] (PMID 22202117)
- [Clioquinol co-treated with zinc chloride] results in decreased expression of AGO2 mRNA (PMID 22415087)
- [Clioquinol co-treated with zinc chloride] results in decreased expression of AGO2 protein (PMID 22415087)
- zinc chloride inhibits the reaction [cobaltous chloride results in increased expression of AK4 mRNA] (PMID 22202117)
- lead nitrate inhibits the reaction [zinc chloride promotes the reaction [Dithiothreitol results in increased activity of ALAD protein]] (PMID 2061546)
- triethyllead acetate inhibits the reaction [zinc chloride promotes the reaction [Dithiothreitol results in increased activity of ALAD protein]] (PMID 2061546)
- zinc chloride promotes the reaction [Dithiothreitol results in increased activity of ALAD protein] (PMID 2061546)
- zinc chloride inhibits the reaction [cobaltous chloride results in increased expression of ALDOA mRNA] (PMID 22202117)
- zinc chloride inhibits the reaction [cobaltous chloride results in increased expression of ALDOC mRNA] (PMID 22202117)
- zinc chloride inhibits the reaction [cobaltous chloride results in increased expression of ANG mRNA] (PMID 22202117)
- zinc chloride inhibits the reaction [cobaltous chloride results in increased expression of ANGPTL4 mRNA] (PMID 22202117)
- zinc chloride inhibits the reaction [cobaltous chloride results in increased expression of ANKRD37 mRNA] (PMID 22202117)
- zinc chloride inhibits the reaction [cobaltous chloride results in increased expression of ANKZF1 mRNA] (PMID 22202117)
- zinc chloride results in increased expression of and affects the localization of BAG3 protein (PMID 12706811)
- [Citric Acid co-treated with zinc chloride] results in increased expression of BAX protein (PMID 16624386)
- [Citric Acid co-treated with zinc chloride] results in decreased expression of BCL2 protein (PMID 16624386)
- zinc chloride inhibits the reaction [cobaltous chloride results in decreased expression of BCL2 mRNA] (PMID 17786326)
- zinc chloride inhibits the reaction [cobaltous chloride results in decreased expression of BCL2 protein] (PMID 17786326)
- zinc chloride inhibits the reaction [cobaltous chloride results in increased expression of BCL2 mRNA] (PMID 19714248)
- [Citric Acid co-treated with zinc chloride] results in decreased expression of BCL2L1 protein (PMID 16624386)
- zinc chloride inhibits the reaction [cobaltous chloride results in increased expression of BHLHE40 mRNA] (PMID 22202117)
- zinc chloride inhibits the reaction [cobaltous chloride results in increased expression of BNIP3L mRNA] (PMID 22202117)
- zinc chloride inhibits the reaction [cobaltous chloride results in decreased expression of BOP1 mRNA] (PMID 22202117)
- zinc chloride inhibits the reaction [cobaltous chloride results in increased expression of CA9 mRNA] (PMID 22202117)
- [Citric Acid co-treated with zinc chloride] results in increased activity of CASP12 protein (PMID 16624386)
- [Citric Acid co-treated with zinc chloride] results in increased activity of CASP3 protein (PMID 16624386)
- zinc chloride inhibits the reaction [cobaltous chloride results in increased expression of CCNG2 mRNA] (PMID 22202117)
- [Citric Acid co-treated with zinc chloride] results in increased expression of CDKN1A protein (PMID 16624386)
- zinc chloride inhibits the reaction [cobaltous chloride results in increased expression of CITED2 mRNA] (PMID 22202117)
- zinc chloride inhibits the reaction [cobaltous chloride results in increased expression of CSRP2 mRNA] (PMID 22202117)
- 2-(2-amino-3-methoxyphenyl)-4H-1-benzopyran-4-one inhibits the reaction [zinc chloride results in increased secretion of CXCL8 protein] (PMID 27427241)
- 4-(4-fluorophenyl)-2-(4-hydroxyphenyl)-5-(4-pyridyl)imidazole inhibits the reaction [zinc chloride results in increased secretion of CXCL8 protein] (PMID 27427241)
- Acetylcysteine inhibits the reaction [zinc chloride results in increased secretion of CXCL8 protein] (PMID 27427241)
- DUOX1 protein affects the reaction [zinc chloride results in increased secretion of CXCL8 protein] (PMID 27427241)
- pyrazolanthrone inhibits the reaction [zinc chloride results in increased secretion of CXCL8 protein] (PMID 27427241)
- RELA protein affects the reaction [zinc chloride results in increased secretion of CXCL8 protein] (PMID 27427241)
- Thiourea inhibits the reaction [zinc chloride results in increased secretion of CXCL8 protein] (PMID 27427241)
- [Clioquinol co-treated with zinc chloride] results in decreased expression of DCP1B mRNA (PMID 22415087)
- zinc chloride inhibits the reaction [cobaltous chloride results in decreased expression of DDX21 mRNA] (PMID 22202117)
- [Clioquinol co-treated with zinc chloride] results in decreased expression of DICER1 protein (PMID 22415087)
- [Clioquinol co-treated with zinc chloride] affects the expression of DROSHA protein (PMID 22415087)
- zinc chloride inhibits the reaction [cobaltous chloride results in increased expression of EGLN1 mRNA] (PMID 22202117)
- zinc chloride inhibits the reaction [N,N,N',N'-tetrakis(2-pyridylmethyl)ethylenediamine results in increased activity of EGLN1 protein] (PMID 16579968)
- [Clioquinol co-treated with zinc chloride] results in increased expression of EIF4E mRNA (PMID 22415087)
- [Clioquinol co-treated with zinc chloride] results in increased expression of EIF4E protein (PMID 22415087)
- zinc chloride inhibits the reaction [cobaltous chloride results in increased expression of ENO2 mRNA] (PMID 22202117)
- zinc chloride inhibits the reaction [cobaltous chloride results in increased expression of EPO protein] (PMID 11090055)
- zinc chloride inhibits the reaction [Oxygen deficiency results in increased expression of EPO mRNA] (PMID 11090055)
- zinc chloride inhibits the reaction [cobaltous chloride results in increased expression of FAM162A mRNA] (PMID 22202117)
- zinc chloride inhibits the reaction [cobaltous chloride results in increased expression of FOS mRNA] (PMID 22202117)
- zinc chloride inhibits the reaction [cobaltous chloride results in increased expression of GBE1 mRNA] (PMID 22202117)
- zinc chloride promotes the reaction [SLC39A2 protein results in increased expression of GCLC mRNA] (PMID 18385089)
- zinc chloride promotes the reaction [SLC39A2 protein results in increased expression of GCLM mRNA] (PMID 18385089)
- [Carmustine results in decreased activity of GSR protein] which results in increased susceptibility to zinc chloride (PMID 12632252)
- zinc chloride inhibits the reaction [cobaltous chloride results in increased expression of GYS1 mRNA] (PMID 22202117)
- zinc chloride inhibits the reaction [cobaltous chloride results in increased expression of HCFC1R1 mRNA] (PMID 22202117)
- Cycloheximide inhibits the reaction [zinc chloride results in increased expression of HIF1A protein alternative form] (PMID 11739637)
- zinc chloride inhibits the reaction [cobaltous chloride inhibits the reaction [Doxorubicin promotes the reaction [HIPK2 protein binds to HIF1A promoter]]] (PMID 19714248)
- zinc chloride inhibits the reaction [cobaltous chloride results in increased expression of HIF1A protein] (PMID 19714248)
- zinc chloride inhibits the reaction [N,N,N',N'-tetrakis(2-pyridylmethyl)ethylenediamine results in increased stability of and results in increased expression of HIF1A protein] (PMID 16579968)
- zinc chloride inhibits the reaction [Oxygen deficiency results in increased activity of HIF1A protein] (PMID 11090055)
- zinc chloride inhibits the reaction [Oxygen deficiency results in increased expression of HIF1A protein] (PMID 19714248)
- zinc chloride inhibits the reaction [cobaltous chloride results in increased expression of HILPDA mRNA] (PMID 22202117)
- zinc chloride inhibits the reaction [cobaltous chloride results in decreased expression of HIPK2 protein] (PMID 19714248)
- zinc chloride inhibits the reaction [Oxygen deficiency results in decreased expression of HIPK2 protein] (PMID 19714248)
- zinc chloride inhibits the reaction [cobaltous chloride results in increased expression of HK2 mRNA] (PMID 22202117)
- zinc chloride inhibits the reaction [cobaltous chloride results in increased expression of HMOX1 mRNA] (PMID 22202117)
- zinc chloride inhibits the reaction [cobaltous chloride results in decreased expression of IL18R1 mRNA] (PMID 22202117)
- zinc chloride inhibits the reaction [Lipopolysaccharides results in increased expression of IL1B mRNA] (PMID 9138684)
- 2-(2-amino-3-methoxyphenyl)-4H-1-benzopyran-4-one inhibits the reaction [zinc chloride results in increased secretion of IL6 protein] (PMID 27427241)
- 4-(4-fluorophenyl)-2-(4-hydroxyphenyl)-5-(4-pyridyl)imidazole inhibits the reaction [zinc chloride results in increased secretion of IL6 protein] (PMID 27427241)
- Acetylcysteine inhibits the reaction [zinc chloride results in increased secretion of IL6 protein] (PMID 27427241)
- RELA protein affects the reaction [zinc chloride results in increased secretion of IL6 protein] (PMID 27427241)
- Thiourea inhibits the reaction [zinc chloride results in increased secretion of IL6 protein] (PMID 27427241)
- zinc chloride inhibits the reaction [cobaltous chloride results in increased expression of INSIG2 mRNA] (PMID 22202117)
- zinc chloride affects the reaction [4-aminophenylarsenoxide binds to KAT5 protein] (PMID 28837777)
- zinc chloride inhibits the reaction [cobaltous chloride results in increased expression of KDM3A mRNA] (PMID 22202117)
- zinc chloride inhibits the reaction [cobaltous chloride results in increased expression of KDM4B mRNA] (PMID 22202117)
- Adenosine Triphosphate inhibits the reaction [zinc chloride results in decreased activity of KIF5A protein] (PMID 28122263)
- Magnesium Chloride affects the reaction [zinc chloride results in decreased activity of KIF5A protein] (PMID 28122263)
- zinc chloride inhibits the reaction [cobaltous chloride results in increased expression of LIMCH1 mRNA] (PMID 22202117)
- zinc chloride inhibits the reaction [cobaltous chloride results in increased expression of MAFF mRNA] (PMID 22202117)
- [Clioquinol co-treated with zinc chloride] results in decreased expression of MIR130A mRNA (PMID 22415087)
- [Clioquinol co-treated with zinc chloride] results in decreased expression of MIR15A mRNA (PMID 22415087)
- [Clioquinol co-treated with zinc chloride] results in decreased expression of MIR223 mRNA (PMID 22415087)
- [Clioquinol co-treated with zinc chloride] results in decreased expression of MIR29A mRNA (PMID 22415087)
- zinc chloride inhibits the reaction [Ellagic Acid results in decreased activity of and results in decreased secretion of MMP2 protein] (PMID 21573219)
- NF2 protein affects the reaction [zinc chloride results in increased expression of MT1A mRNA] (PMID 35027733)
- XMU-MP-1 promotes the reaction [zinc chloride results in increased expression of MT1A mRNA] (PMID 35027733)
- XMU-MP-1 promotes the reaction [zinc chloride results in increased expression of MT1F mRNA] (PMID 35027733)
- epigallocatechin gallate inhibits the reaction [zinc chloride results in increased expression of MT1X mRNA] (PMID 20471814)
- Grape Seed Proanthocyanidins inhibits the reaction [zinc chloride results in increased expression of MT1X mRNA] (PMID 20471814)
- Dactinomycin inhibits the reaction [zinc chloride results in increased expression of MT2A mRNA] (PMID 17234632)
- epigallocatechin gallate inhibits the reaction [zinc chloride results in increased expression of MT2A mRNA] (PMID 20471814)
- Grape Seed Proanthocyanidins inhibits the reaction [zinc chloride results in increased expression of MT2A mRNA] (PMID 20471814)
- [zinc chloride co-treated with pyrithione zinc] results in increased expression of MT2A mRNA (PMID 20801194)
- zinc chloride inhibits the reaction [Lipopolysaccharides results in increased expression of MT2A mRNA] (PMID 9138684)
- MTF1 protein mutant form inhibits the reaction [zinc chloride promotes the reaction [MTF1 protein binds to MTF1 promoter]] (PMID 35027733, 35027733)
- MTF1 protein mutant form inhibits the reaction [zinc chloride promotes the reaction [MTF1 protein binds to SLC30A2 promoter]] (PMID 35027733)
- zinc chloride promotes the reaction [MTF1 protein binds to MTF1 promoter] (PMID 35027733, 35027733)
- zinc chloride promotes the reaction [MTF1 protein binds to SLC30A2 promoter] (PMID 35027733)
- zinc chloride results in decreased phosphorylation of and affects the localization of MTF1 protein (PMID 35027733)
- zinc chloride inhibits the reaction [cobaltous chloride results in increased expression of NDRG1 mRNA] (PMID 22202117)
- NF2 protein affects the reaction [zinc chloride results in increased expression of SLC30A2 mRNA] (PMID 35027733)
- zinc chloride promotes the reaction [SLC39A2 protein results in increased activity of NFE2L2 protein] (PMID 18385089)
- zinc chloride inhibits the reaction [cobaltous chloride results in decreased expression of NIP7 mRNA] (PMID 22202117)
- zinc chloride inhibits the reaction [cobaltous chloride results in increased expression of P4HA1 mRNA] (PMID 22202117)
- zinc chloride inhibits the reaction [cobaltous chloride results in increased expression of P4HA2 mRNA] (PMID 22202117)
- zinc chloride inhibits the reaction [cobaltous chloride inhibits the reaction [Doxorubicin results in increased cleavage of PARP1 protein]] (PMID 19714248)
- zinc chloride inhibits the reaction [sodium arsenite results in decreased activity of PARP1 protein] (PMID 19056730)
- zinc chloride promotes the reaction [Hydrogen Peroxide results in increased activity of PARP1 protein] (PMID 33645215)
- zinc chloride inhibits the reaction [cobaltous chloride results in increased expression of PDK1 mRNA] (PMID 22202117)
- zinc chloride inhibits the reaction [cobaltous chloride results in increased expression of PFKFB3 mRNA] (PMID 22202117)
- zinc chloride inhibits the reaction [cobaltous chloride results in increased expression of PFKFB4 mRNA] (PMID 22202117)
- zinc chloride inhibits the reaction [cobaltous chloride results in increased expression of PGK1 mRNA] (PMID 22202117)
- zinc chloride inhibits the reaction [cobaltous chloride results in increased expression of PGM1 mRNA] (PMID 22202117)
- zinc chloride inhibits the reaction [cobaltous chloride results in increased expression of RAB20 mRNA] (PMID 22202117)
- zinc chloride inhibits the reaction [cobaltous chloride results in decreased expression of RANGAP1 mRNA] (PMID 22202117)
- zinc chloride inhibits the reaction [cobaltous chloride results in increased expression of RBPJ mRNA] (PMID 22202117)
- zinc chloride inhibits the reaction [Ellagic Acid results in increased expression of RECK mRNA] (PMID 21573219)
- zinc chloride inhibits the reaction [Ellagic Acid results in increased expression of RECK protein] (PMID 21573219)
- zinc chloride inhibits the reaction [cobaltous chloride results in increased expression of RIOK3 mRNA] (PMID 22202117)
- zinc chloride inhibits the reaction [cobaltous chloride results in increased expression of RORA mRNA] (PMID 22202117)
- zinc chloride inhibits the reaction [cobaltous chloride results in decreased expression of RRP15 mRNA] (PMID 22202117)
- zinc chloride inhibits the reaction [cobaltous chloride results in decreased expression of RRS1 mRNA] (PMID 22202117)
- zinc chloride inhibits the reaction [cobaltous chloride results in decreased expression of RUVBL1 mRNA] (PMID 22202117)
- zinc chloride inhibits the reaction [cobaltous chloride results in increased expression of SAP30 mRNA] (PMID 22202117)
- zinc chloride inhibits the reaction [cobaltous chloride results in increased expression of SCD mRNA] (PMID 22202117)
- zinc chloride inhibits the reaction [cobaltous chloride results in increased expression of SERTAD2 mRNA] (PMID 22202117)
- SLC11A2 protein results in increased transport of zinc chloride (PMID 22736759)
- zinc chloride inhibits the reaction [cobaltous chloride results in increased expression of SLC16A3 mRNA] (PMID 22202117)
- zinc chloride inhibits the reaction [cobaltous chloride results in decreased expression of SLC25A15 mRNA] (PMID 22202117)
- zinc chloride inhibits the reaction [cobaltous chloride results in increased expression of SLC2A1 mRNA] (PMID 22202117)
- epigallocatechin gallate inhibits the reaction [zinc chloride results in increased expression of SLC30A1 mRNA] (PMID 20471814)
- zinc chloride inhibits the reaction [Grape Seed Proanthocyanidins results in decreased expression of SLC30A1 mRNA] (PMID 20471814)
- Dactinomycin inhibits the reaction [zinc chloride results in decreased expression of SLC30A5 mRNA] (PMID 17234632)
- zinc chloride inhibits the reaction [Grape Seed Proanthocyanidins results in increased expression of SLC39A1 mRNA] (PMID 20471814)
- [SLC39A2 protein co-treated with zinc chloride] results in increased abundance of Glutathione (PMID 18385089)
- zinc chloride inhibits the reaction [Grape Seed Proanthocyanidins results in increased expression of SLC39A4 mRNA] (PMID 20471814)
- zinc chloride inhibits the reaction [cobaltous chloride results in increased expression of SPAG4 mRNA] (PMID 22202117)
- zinc chloride inhibits the reaction [cobaltous chloride results in increased expression of SPOCK1 mRNA] (PMID 22202117)
- zinc chloride inhibits the reaction [cobaltous chloride results in decreased expression of SRM mRNA] (PMID 22202117)
- zinc chloride inhibits the reaction [cobaltous chloride results in increased expression of STBD1 mRNA] (PMID 22202117)
- [Citric Acid co-treated with zinc chloride] results in decreased activity of TERT protein (PMID 16624386)
- zinc chloride inhibits the reaction [TF protein results in increased uptake of Iron] (PMID 11335103)
- zinc chloride inhibits the reaction [cobaltous chloride results in increased expression of TMEM45A mRNA] (PMID 22202117)
- zinc chloride inhibits the reaction [cobaltous chloride inhibits the reaction [Doxorubicin results in increased phosphorylation of and results in increased activity of TP53 protein]] (PMID 19714248)
- zinc chloride promotes the reaction [Dimethyldithiocarbamate results in decreased activity of and results in decreased ubiquitination of UBA1 protein] (PMID 25714994)
- zinc chloride results in decreased activity of and results in decreased ubiquitination of UBA1 protein (PMID 25714994)
- zinc chloride inhibits the reaction [cobaltous chloride results in increased expression of VEGFA mRNA] (PMID 19714248)
- zinc chloride inhibits the reaction [cobaltous chloride results in decreased expression of WDR4 mRNA] (PMID 22202117)
- zinc chloride inhibits the reaction [cobaltous chloride results in increased expression of WSB1 mRNA] (PMID 22202117)
- zinc chloride results in decreased phosphorylation of and affects the localization of YAP1 protein (PMID 35027733)
- zinc chloride inhibits the reaction [cobaltous chloride results in increased expression of YEATS2 mRNA] (PMID 22202117)
- zinc chloride inhibits the reaction [cobaltous chloride results in increased expression of ZNF292 mRNA] (PMID 22202117)

Effects on cell and tissue processes:
- zinc chloride inhibits the reaction [Cadmium Chloride results in increased cell death], in Hep G2 Cells (PMID 28390674)
- zinc chloride inhibits the reaction [Cadmium Chloride results in increased cell death], in Neurons, Cell Line, Tumor (PMID 29408665)
- zinc chloride results in increased cell death, in Gingiva, Fibroblasts, Cells, Cultured (PMID 22770624)
- [Resveratrol co-treated with ferulic acid co-treated with Phloretin] inhibits the reaction [zinc chloride results in decreased cell population proliferation], in Gingiva, Fibroblasts, Cells, Cultured (PMID 22770624)
- [Resveratrol co-treated with ferulic acid co-treated with tetrahydrocurcumin] inhibits the reaction [zinc chloride results in decreased cell population proliferation], in Gingiva, Fibroblasts, Cells, Cultured (PMID 22770624)
- [tetrahydrocurcumin co-treated with ferulic acid co-treated with Phloretin] inhibits the reaction [zinc chloride results in decreased cell population proliferation], in Gingiva, Fibroblasts, Cells, Cultured (PMID 22770624)
- zinc chloride results in decreased cell population proliferation, in Gingiva, Fibroblasts, Cells, Cultured (PMID 22770624)
- zinc chloride results in decreased cell population proliferation, in Tooth, Periodontal Ligament, Cells, Cultured (PMID 22770624)
- XMU-MP-1 inhibits the reaction [zinc chloride results in decreased cellular metabolic process], in Liver, Cell Line, Transformed (PMID 35027733)
- zinc chloride results in decreased cellular metabolic process, in HEK293 Cells (PMID 35027733)
- zinc chloride results in decreased cellular metabolic process, in Liver, Cell Line, Transformed (PMID 35027733)
- zinc chloride results in increased negative regulation of cellular respiration, in Bronchi, Epithelial Cells, Cell Line, Transformed (PMID 33320250)
- zinc chloride results in increased negative regulation of cellular respiration, in Lung, Fibroblasts, Cells, Cultured (PMID 33320250)
- zinc chloride results in increased positive regulation of cell death, in HEK293 Cells (PMID 28919489)
- zinc chloride results in increased positive regulation of cell death, in Lung, Cell Line, Tumor (PMID 28919489)
- A 967079 inhibits the reaction [zinc chloride results in increased positive regulation of cytosolic calcium ion concentration], in HEK293 Cells (PMID 28919489)
- A 967079 inhibits the reaction [zinc chloride results in increased positive regulation of cytosolic calcium ion concentration], in Lung, Cell Line, Tumor (PMID 28919489)
- TRPA1 protein promotes the reaction [zinc chloride results in increased positive regulation of cytosolic calcium ion concentration], in HEK293 Cells (PMID 28919489)
- zinc chloride results in increased positive regulation of cytosolic calcium ion concentration, in HEK293 Cells (PMID 28919489)
- zinc chloride results in increased positive regulation of cytosolic calcium ion concentration, in Lung, Cell Line, Tumor (PMID 28919489)
